An enzyme class
Reactions measured:
- ATP + D-Glucuronate <-> ADP + 1-Phospho-alpha-D-glucuronate
- ATP + D-Glucuronate <-> ADP + D-Glucuronate 1-phosphate

EC 2.7.1.43, glucuronokinase (SABIO-RK enzyme)
Other names: ATP:D-glucuronate 1-phosphotransferase; glucuronokinase (phosphorylating); glucurono-glucuronokinase
Class: Transferases > Transferring phosphorous-containing groups > Phosphotransferases with an alcohol group as acceptor